LRRFIP1 (LRR binding FLII interacting protein 1)
Homo sapiens, CollecTRI

Content: signed transcription factor to target gene interactions collected from curated and text-mined resources

Activated targets (1):
- IFNB1 (interferon beta 1): ExTRI, GEREDB; PMID 20453844, 23557936

Repressed targets (4):
- PDGFA (platelet derived growth factor subunit A): ExTRI, NTNU curated; PMID 10364563, 15297375
- SERPINE1 (serpin family E member 1): ExTRI, NTNU curated; PMID 9813058
- EGFR (epidermal growth factor receptor): ExTRI, SIGNOR, TRRUST; PMID 14522076, 21140450, 9506991
- TNF (tumor necrosis factor): ExTRI, HTRI, TRRUST; PMID 16199883, 24567534

Targets with no sign in the literature, counted as activated by default (12):
- ERVW-1 (endogenous retrovirus group W member 1, envelope): ExTRI; PMID 23557936
- FLG (filaggrin): ExTRI; PMID 21068752
- KIR3DL2 (killer cell immunoglobulin like receptor, three Ig domains and long cytoplasmic tail 2): ExTRI; PMID 9506991
- KRAS (KRas proto-oncogene, GTPase): ExTRI; PMID 9506991
- MYD88 (MYD88 innate immune signal transduction adaptor): ExTRI; PMID 23557936
- NGF (nerve growth factor): ExTRI; PMID 9506991
- NTRK1 (neurotrophic receptor tyrosine kinase 1): ExTRI; PMID 9506991
- PTH (parathyroid hormone): ExTRI; PMID 22460930
- RHOA (ras homolog family member A): ExTRI; PMID 21140450
- SLC1A2 (solute carrier family 1 member 2): ExTRI; PMID 16520390
- SLC1A3 (solute carrier family 1 member 3): ExTRI, NTNU curated; PMID 16520390
- TFAP2A (transcription factor AP-2 alpha): ExTRI; PMID 16520390
